MNXR205393: reaction in the MetaNetX namespace

Reaction: (S)-carnitine + (13Z)-octadecenoyl-CoA(4-) = CoA + O-(9Z)-octadecenoyl-(R)-carnitine
Mass and charge balanced.
Compounds:
- (S)-carnitine (MNXM1105736; chebi:11060), C7H15NO3, charge 0, SMILES C[N+](C)(C)C[C@@H](O)CC(=O)[O-]
- (13Z)-octadecenoyl-CoA(4-) (MNXM744513; chebi:232446), C39H64N7O17P3S, charge -4, SMILES CCCC/C=C\CCCCCCCCCCCC(=O)SCCNC(=O)CCNC(=O)[C@H](O)C(C)(C)COP(=O)([O-])OP(=O)([O-])OC[C@H]1O[C@@H](N2C=NC3=C2N=CN=C3N)[C@H](O)[C@@H]1OP(=O)([O-])[O-]
- CoA (MNXM727276; chebi:57287), C21H32N7O16P3S, charge -4, SMILES CC(C)(COP(=O)([O-])OP(=O)([O-])OC[C@H]1O[C@@H](N2C=NC3=C2N=CN=C3N)[C@H](O)[C@@H]1OP(=O)([O-])[O-])[C@@H](O)C(=O)NCCC(=O)NCCS
- O-(9Z)-octadecenoyl-(R)-carnitine (MNXM737565; chebi:84651), C25H47NO4, charge 0, SMILES CCCCCCCC/C=C\CCCCCCCC(=O)O[C@H](CC(=O)[O-])C[N+](C)(C)C

The same reaction in each source database:
- VMH HMR_2657: L-Carnitine + 13Z-Octadecenoyl Coenzyme A => Coenzyme A + octadecenoyl carnitine
- VMH HMR_2659: L-Carnitine + 13Z-Octadecenoyl Coenzyme A => Coenzyme A + octadecenoyl carnitine
- VMH HMR_2822: L-Carnitine + 13Z-Octadecenoyl Coenzyme A => Coenzyme A + octadecenoyl carnitine
